Phospholipid scramblases (PLSCR)
Class: enzyme

Members:
1. phospholipid scramblase 1: PLSCR1 (phospholipid scramblase 1)